# microRNA 17
KEGG ortholog K17002
Symbol: MIR17

[Pathways]
  MicroRNAs in cancer (map05206)

[Functional classification]
  KEGG Orthology (KO) > Brite Hierarchies > Protein families: signaling and cellular processes > Exosome
  KEGG Orthology (KO) > Brite Hierarchies > RNA family > Non-coding RNAs
  Exosome > Exosomal RNA > Exosomal RNA of haemopoietic cells
  Exosome > Exosomal RNA > Exosomal RNA of breast milk
  Exosome > Exosomal RNA > Exosomal RNA of saliva
  Exosome > Exosomal RNA > Exosomal RNA of breast cancer cells
  Exosome > Exosomal RNA > Exosomal RNA of colorectal cancer cells
  Exosome > Exosomal RNA > Exosomal RNA of lung cancer cells
  Non-coding RNAs > Other eukaryotic RNA > Micro RNA

[Genes in model organisms]
  Homo sapiens (human): MIR17
  Mus musculus (house mouse): Mir106a, Mir17
  Rattus norvegicus (rat): Mir17
  Danio rerio (zebrafish): mir17a-1, mir17a-2

[References]
  Olive V et al. mir-17-92: a polycistronic oncomir with pleiotropic functions. Immunol Rev 253:158-66 (2013) doi:10.1111/imr.12054
